Drug: Ampreloxetine hydrochloride (USAN)
KEGG drug D11689

## Properties
* Formula: C18H18F3NO. HCl
* Exact mass: 357.1107
* Mol weight: 357.80

## Efficacy
* Serotonin-noradrenaline reuptake inhibitor (SNRI)

## Targets
* SLC6A4 (HTT)
* SLC6A2 (NAT1)

## Pathways of the targets
* Synaptic vesicle cycle (hsa04721)
* Serotonergic synapse (hsa04726)

## Classification
* Target-based classification of drugs > Transporters > Solute carrier family > SLC6 > SLC6A2 (NAT1)
* Target-based classification of drugs > Transporters > Solute carrier family > SLC6 > SLC6A4 (HTT)

## Comment
* Chemical structure group: DG03081

## Cross-references
* CAS: 1227056-87-2
* PubChem: 405226555
